Organism: Escherichia coli (strain K12)

Member: Bifunctional protein GlmU, gene glmU (b3730), UniProt P0ACC7, EC 2.7.7.23, 2.3.1.157
  alpha-D-glucosamine 1-phosphate + acetyl-CoA = N-acetyl-alpha-D-glucosamine 1-phosphate + CoA + H(+) [RHEA:13725] PMID:10428949, PMID:8083170, PMID:8555230
  N-acetyl-alpha-D-glucosamine 1-phosphate + UTP + H(+) = UDP-N-acetyl-alpha-D-glucosamine + diphosphate [RHEA:13509] PMID:10428949, PMID:8083170, PMID:8555230
  Cofactors: Mg(2+), Co(2+)
  Regulation: Inhibited by its reaction product N-acetylglucosamine-1-phosphate and by UDP-N-acetylmuramic acid, which is one of the first precursors specific for the peptidoglycan pathway.
  Location: Cytoplasm
  Evidence for the pathway: by sequence model

Pathway: LPS lipid A biosynthesis (bacterial outer membrane biogenesis) in Escherichia coli (strain K12).
